Ric8a (MGI:MGI:2141866)
Organism: Mus musculus
Type: Gene Ontology causal activity model

Annotated activities:
- Ric8a has G-protein alpha-subunit binding [GO_REF:0000008]
- Ric8a has GTPase activator activity [GO_REF:0000008]
- Ric8a has guanyl-nucleotide exchange factor activity [GO_REF:0000008]
- Ric8a acts causally upstream of or within visual learning [PMID 16221497]
- Ric8a acts causally upstream of or within basement membrane organization (occurs in embryo) [PMID 21069829]
- Ric8a acts causally upstream of or within cell migration involved in gastrulation (occurs in embryo) [PMID 21069829]
- Ric8a acts causally upstream of or within gastrulation [PMID 21069829]
- Ric8a acts causally upstream of or within cell-cell adhesion involved in gastrulation (occurs in embryo) [PMID 21069829]
- Ric8a acts causally upstream of or within vasculature development (results in development of yolk sac) [PMID 21069829]
- Ric8a acts causally upstream of or within regulation of G protein-coupled receptor signaling pathway [GO_REF:0000008]
- Ric8a acts causally upstream of or within adenylate cyclase-inhibiting G protein-coupled receptor signaling pathway [PMID 17593019]
- Ric8a acts causally upstream of or within response to light stimulus [PMID 16221497]
- Ric8a acts causally upstream of or within in utero embryonic development [PMID 16221497]
- Ric8a has protein binding; input Adcy5 [PMID 17593019]
Other statements:
- Ric8a (located in cytosol) [GO_REF:0000008]
- Ric8a (located in membrane) [PMID 17593019]
- Ric8a (located in plasma membrane) [GO_REF:0000008]